Automatic matches of the figure's words to Homo sapiens gene names (unchecked): NAT1, FMO2, FMO4, FMO1, FAS, FMO3, ABCC8, FMO5, RPL13, AIRE, CD40LG, MAML1, CTSA, TNFRSF9, BTK, MAML2, WAS

Caption: Predicted positions of the directly connected nodes and connected cytochrome nodes on the glucosinolate metabolic pathway. Italic indicates proteins changed in both mutants, * indicates proteins changed in cyp79B2/B3, and ** indicates proteins changed in myb28/29. Red color means increased proteins, green color means decreased proteins. Full names of the directly connected proteins can be found in the abbreviation and protein name columns in Tables –.
Paper: Membrane Proteomics of Arabidopsis Glucosinolate Mutants cyp79B2/B3 and myb28/29. Islam Mostafa, et al. Front Plant Sci. 2017;8:534. PMC5387099, Figure 4
Pathway figure: Predicted positions of the directly connected nodes and connected cytochrome nodes on the glucosinolate metabolic pathway
